Organism: Homo sapiens
Source: CORUM
Cell line: HEK293 cells
Purification: comigration in non denaturing gel electrophoresis
Reference: PMID 10523646

Subunits (3):
- HOXD9 (homeobox D9): Homeobox protein Hox-D9
- PBX1 (PBX homeobox 1): Pre-B-cell leukemia transcription factor 1
- MEIS1 (Meis homeobox 1): Homeobox protein Meis1

Complex: HOXD9-MEIS1-PBX1 complex
MEIS1 and PBX1 are non-DNA-binding partners in the protein complex. DNA binding is required for the formation of the complex.
Functions: regulation of DNA-templated transcription
